ASFV entry and uncoating
Mechanisms of Entry and Endosomal Pathway of African Swine Fever Virus. Elena G. Sánchez, et al. Vaccines (Basel). 2017 Dec;5(4):42. PMC5748609, Figure 3

Model for ASFV entry and uncoating. Interaction of the viral particle with membrane receptors and attachment factors activates PI3K, EGFR, Rac1 and Pak-1 signaling pathways, which regulate actin dynamics, forming ruffles to internalize by macropinocytosis in Vero cells. In the case of swine macrophages, although the virus uses macropinocytosis, it does not actively induce the pathway; ASFV is also able to enter cells by CME. After viral uptake, particles are endocytosed in early endosomes or macropinosomes and transported to late endosomes where the pH-dependent uncoating process takes place. The viral outer envelope is disassembled and the inner envelope fuses with the endosomal membrane, delivering viral cores to cytosol, where viral protein pE248R plays an important role.

Candidate Homo sapiens genes, from OCR of the figure and alias matching: EEA1, RAC1, PAK1, CD63, EGFR
